Flunarizine
Rattus norvegicus, Comparative Toxicogenomics Database, MeSH D005444

Flunarizine binds to protein:
- Drd2 (PMID 7503767)

Interactions in context:
- Flunarizine inhibits the reaction [nemonapride binds to DRD2 protein] (PMID 7503767)
- Flunarizine inhibits the reaction [Tetrachlorodibenzodioxin results in increased secretion of [HEXB protein binds to HEXA protein]] (PMID 19546254)
- Flunarizine inhibits the reaction [Tetrachlorodibenzodioxin results in increased secretion of INS1 protein] (PMID 19546254)
- Flunarizine inhibits the reaction [Tetrachlorodibenzodioxin results in increased secretion of LAMP1 protein] (PMID 19546254)

Effects on cell and tissue processes:
- Flunarizine inhibits the reaction [Nitroglycerin results in increased behavioral response to formalin induced pain], in Foot (PMID 32147481)
- Flunarizine affects dopamine metabolic process, in Corpus Striatum (PMID 36427774)
- [Flunarizine affects dopamine metabolic process] which results in increased secretion of 3,4-Dihydroxyphenylacetic Acid, in Corpus Striatum (PMID 36427774)
- Flunarizine inhibits the reaction [phosphinothricin results in increased dopamine secretion], in Corpus Striatum (PMID 36427774)
- [Flunarizine results in decreased monoatomic ion transport] inhibits the reaction [15-Hydroxy-11 alpha,9 alpha-(epoxymethano)prosta-5,13-dienoic Acid results in increased vasoconstriction], in Blood Vessels (PMID 2790215)
- Flunarizine inhibits the reaction [[Nitroglycerin affects nitric oxide metabolic process] which results in increased abundance of Nitric Oxide], in Serum (PMID 32147481)
- Flunarizine results in decreased regulation of blood pressure, in Blood Vessels (PMID 2901472)
- Flunarizine results in increased renal sodium excretion, in Urine (PMID 2901472)
